Reaction: (3R)-3-hydroxypentanoate (MNXM1092465) + CoA (MNXM727276) = 3 Hydroxpypentoyl CoA (MNXM1092466) + H2O (WATER)
Not balanced or not checked.
Compounds:
- (3R)-3-hydroxypentanoate (MNXM1092465; chebi:138588), C5H9O3, charge -1, SMILES CC[C@@H](O)CC(=O)[O-]
- CoA (MNXM727276; chebi:57287), C21H32N7O16P3S, charge -4, SMILES CC(C)(COP(=O)([O-])OP(=O)([O-])OC[C@H]1O[C@@H](N2C=NC3=C2N=CN=C3N)[C@H](O)[C@@H]1OP(=O)([O-])[O-])[C@@H](O)C(=O)NCCC(=O)NCCS
- 3 Hydroxpypentoyl CoA (MNXM1092466; biggM:R_3hptcoa)
- H2O (WATER; mnx:WATER), H2O, charge 0, SMILES [H]O[H]

The same reaction in each source database:
- BiGG: Coenzyme A + H+ + 3 Hydroxypentanoic acid = H2O H2O + 3 Hydroxpypentoyl CoA

Names: R hydroxy acyl CoA thioesterase C50

Source identifiers: BiGG RHACOAE50
MetaNetX MNXR162552
